Pathway figure: Biological cascade of BRAFV600E activation and cell cycle implications
Paper: Implementation of pharmacokinetic and pharmacodynamic strategies in early research phases of drug discovery and development at Novartis Institute of Biomedical Research. Tove Tuntland, et al. Front Pharmacol. 2014;5:174. PMC4112793, F10
Automatic matches of the figure's words to Homo sapiens gene names (unchecked): MAPK3, MAP2K2, EGFR, FGFR4, FGFR3, MAP2K1, FGFR2, FGFRL1, FGFR1, MAPK1, BRAF

Caption: Biological cascade of BRAFV600E activation and cell cycle implications. The BRAFV600Epathway includes multiple biomarkers whose direct or indirect response could be indicative of efficacy.
